Heme degradation pathway
Heme-Derived Metabolic Signals Dictate Immune Responses. Giacomo Canesin, et al. Front Immunol. 2020;11:66. PMC7005208, F1

Schematic representation of the heme degradation pathway. Damaged red blood cells release free heme, which is converted to biliverdin by heme oxygenase-1 (HO-1, HMOX1) in a reaction that generates carbon monoxide (CO) and iron (Fe2+). Biliverdin is in turn converted to bilirubin by biliverdin reductase A (BLVR-A).
